Biosynthesis of syringopeptin 25A in Pseudomonas syringae pv. syringae

Organism: Pseudomonas syringae pv. syringae (NCBI taxon 321)
Biosynthetic class: NRPS, Type I
Locus: AF286216.2
Annotation: completeness unknown, quality questionable.

Compounds
syringopeptin 25A: C113H183N27O30, 2398.3624 Da; SMILES CCCCCCCC(CC(=N/C(=C\C)/C(=O)N1CCC[C@H]1C(=N[C@@H](C(C)C)C(=N[C@@H](C)C(=N[C@@H](C)C(=N[C@@H](C(C)C)C(=N[C@@H](CC(C)C)C(=N[C@@H](C)C(=N[C@@H](C)C(=N/C(=C\C)/C(=N[C@@H](C(C)C)C(=N/C(=C\C)/C(=N[C@@H](C)C(=N[C@@H](C(C)C)C(=N[C@@H](C)C(=N[C@@H](C)C(=N/C(=C\C)/C(=N[C@H]2C(OC(=O)[C@@H](N=C([C@@H](N=C([C@@H](N=C([C@@H](N=C([C@@H](N=C([C@@H](N=C([C@@H](N=C2O)CO)O)C)O)C(C)C)O)C)O)CCN)O)CCN)O)CC3=CC=C(C=C3)O)C)O)O)O)O)O)O)O)O)O)O)O)O)O)O)O)O)O)O; bioactivity: virulence factor; database ids pubchem:101985870

Genes, in cluster order
sypA (AAF99707.2; 5379 aa, + strand): syringopeptin synthetase. predicted role: biosynthetic; domain order Condensation_Starter - AMP-binding - PCP - Condensation_Dual - AMP-binding - PCP - Condensation_Dual - AMP-binding - PCP - Condensation_Dual - AMP-binding - PCP - Condensation_Dual - AMP-binding - PCP
sypB (AAO72424.1; 5457 aa, + strand): syringopeptin synthetase B. predicted role: biosynthetic; domain order Condensation_Dual - AMP-binding - PCP - Condensation_Dual - AMP-binding - PCP - Condensation_Dual - AMP-binding - PCP - Condensation_Dual - AMP-binding - PCP - Condensation_Dual - AMP-binding - PCP
sypC (AAO72425.1; 13536 aa, + strand): syringopeptin synthetase C. predicted role: biosynthetic; domain order Condensation_Dual - AMP-binding - PCP - Condensation_Dual - AMP-binding - PCP - Condensation_Dual - AMP-binding - PCP - Condensation_Dual - AMP-binding - PCP - Condensation_Dual - AMP-binding - PCP - Condensation_Dual - AMP-binding - PCP - Condensation_Dual - AMP-binding - PCP - Condensation_Dual - AMP-binding - PCP - Condensation_Dual - AMP-binding - PCP - Condensation_LCL - AMP-binding - PCP - Condensation_LCL - AMP-binding - PCP - Condensation_LCL - AMP-binding - PCP - Thioesterase - Thioesterase

Assembly line
Modules named Unk have no recorded position, so they may be out of order or listed twice.
Module Unk01 on sypA (NRPS type1): adenylation selecting threonine
Module Unk02 on sypA (NRPS type1): adenylation selecting proline
Module Unk03 on sypA (NRPS type1): adenylation selecting valine
Module Unk04 on sypA (NRPS type1): adenylation selecting valine
Module Unk05 on sypA (NRPS type1): adenylation selecting alanine
Module Unk06 on sypB (NRPS type1): adenylation selecting alanine
Module Unk07 on sypB (NRPS type1): adenylation selecting valine
Module Unk08 on sypB (NRPS type1): adenylation selecting valine
Module Unk09 on sypB (NRPS type1): adenylation selecting threonine
Module Unk10 on sypB (NRPS type1): adenylation selecting alanine
Module Unk11 on sypC (NRPS type1): adenylation selecting 2,4-diaminobutyric acid
Module Unk12 on sypC (NRPS type1): adenylation selecting tyrosine
Module Unk13 on sypC (NRPS type1): adenylation selecting alanine
Module Unk14 on sypC (NRPS type1): adenylation selecting threonine
Module Unk15 on sypC (NRPS type1): adenylation selecting threonine
Module Unk16 on sypC (NRPS type1): adenylation selecting serine
Module Unk17 on sypC (NRPS type1): adenylation selecting alanine
Module Unk18 on sypC (NRPS type1): adenylation selecting threonine
Module Unk19 on sypC (NRPS type1): adenylation selecting alanine
Module Unk22 on sypC (NRPS type1): adenylation selecting tyrosine [Structure-based inference [doi:10.1016/0014-5793(91)81115-O, doi:10.1094/MPMI.2003.16.4.271]]

References: PMID 11277431, PMID 12744455, doi:10.1016/0014-5793(91)81115-O, doi:10.1094/MPMI.2003.16.4.271